Organism: Helicobacter pylori (strain Shi470)

Member: Glycerol-3-phosphate dehydrogenase [NAD(P)+], gene gpsA (HPSH_05065), UniProt B2UUA7, EC 1.1.1.94
  dihydroxyacetone phosphate + NADH + H(+) => sn-glycerol 3-phosphate + NAD(+) [RHEA:11092]
  dihydroxyacetone phosphate + NADPH + H(+) => sn-glycerol 3-phosphate + NADP(+) [RHEA:11096]
  Location: Cytoplasm
  Function: Catalyzes the reduction of the glycolytic intermediate dihydroxyacetone phosphate (DHAP) to sn-glycerol 3-phosphate (G3P), the key precursor for phospholipid synthesis.
  Evidence for the pathway: by sequence model

Pathway: glycerophospholipid metabolism (membrane lipid metabolism) in Helicobacter pylori (strain Shi470).
